The Conotoxin K (CoTxJ) Family (TC 8.B.39)
==========================================

Transporter Classification Database family. Class 8: Accessory Factors Involved in Transport; subclass 8.B: Ribosomally synthesized protein/peptide toxins/agonists that target channels and carriers.

The Conotoxin K (CoTxJ) Family Some of these toxins induce excitatory symptoms in mice following intracranial administration.